# Elongation Factor TU-TS, tufA variant
Organism: Escherichia coli K-12
Complex Portal accession: CPX-6035
Assembly: Heterotetramer

Elongation factor guanine nucleotide exchange complex. tsf/EF-Ts serves as the guanine nucleotide exchange factor for tufA/EF-Tu, catalyzing the release of guanosine diphosphate from EF-Tu. This enables EF-Tu to bind to a new GTP molecule, release EF-Ts and promote the GTP-dependent binding of aminoacyl-tRNA to the A-site of ribosomes during protein biosynthesis.

Properties: Asymmetric heterotetramer composed of two EF-Ts:EF-Tu dimer complexes linked by a tight EF-Ts dimer formed by an antiparallel helical hairpin protruding from one EF-Ts subunit which interacts with its counterpart in the other EF-Ts subunit The interaction of EF-Ts with EF-Tu results principally in the disruption of the Mg2+ ion binding site, thereby reducing the affinity of EF-Tu for guanine nucleotides.

Gene Ontology: GDP binding (GO:0019003); guanyl-nucleotide exchange factor activity (GO:0005085); translational elongation (GO:0006414); guanyl-nucleotide exchange factor complex (GO:0032045); GTP binding (GO:0005525)

Components:
tsf (Elongation factor Ts, UniProt P0A6P1), 2 copies
tufA (Elongation factor Tu 1, UniProt P0CE47), 2 copies

Evidence: physical interaction evidence used in manual assertion (ECO:0000353); intact:EBI-15873556
References: PMID 8596629, PMID 20798060